a 3-oxoicosanoyl-[acp domain within a fatty acid synthase] (cpd48495) in ModelSEED biochemistry

formula C34H62N3O10PR2S, charge 0; SMILES *[NH2+][C@@H](COP(=O)([O-])OCC(C)(C)[C@@H](O)C(=O)NCCC(=O)NCCSC(=O)CC(=O)CCCCCCCCCCCCCCCCC)C(*)=O

MetaCyc 3-oxo-icosanoyl-TYPE-I-FAS-ACPs

Formed in:
- H+ + Malonyl-CoA + a stearoyl-[acp domain within a fatty acid synthase] <=> CoA + CO2 + a 3-oxoicosanoyl-[acp domain within a fatty acid synthase] (rxn57555)
- NADP + a (3R)-3-hydroxyicosanoyl-[acp domain within a fatty acid synthase] <=> NADPH + H+ + a 3-oxoicosanoyl-[acp domain within a fatty acid synthase] (rxn57836)